KCNK18
Organism: Homo sapiens
Identifier: Q7Z418
Protein name: Potassium channel subfamily K member 18

Regulation collected from pathway and interaction resources:
- TGFBR1 (TGF-beta receptor type-1) acts on KCNK18 [HPRD, PhosphoPoint; PMID 15761153]
- TGFBR2 (TGF-beta receptor type-2) acts on KCNK18 [HPRD, PhosphoPoint; PMID 15761153]
- YWHAH (14-3-3 protein eta) inhibits KCNK18 [SIGNOR; PMID 18397886]
- Signalling regulators without a cited paper, each acts on KCNK18: PRKACA [iPTMnet]
- 444899 acts on KCNK18 [Guide2Pharma; PMID 12754259]

Intercellular roles and location: cell surface, ion channel, peripheral, plasma membrane, receptor, transmembrane, transporter